# G protein-coupled receptor 108
KEGG ortholog K22986
Symbol: GPR108

## Genes in model organisms
- Homo sapiens (human): GPR108
- Rattus norvegicus (rat): Gpr108
